EC 2.4.1.14: sucrose-phosphate synthase (BRENDA) (part 1 of 4)
Synonyms: At5g20280, AtSPS, More, SPS, SPS A, SPS1, SPS11, Sps2, SPS6, SPS8, SPSII, sucrose 6-phosphate synthase, sucrose phosphate synthase, sucrose phosphate synthetase, sucrose phosphate-uridine diphosphate glucosyltransferase, sucrose-P synthase, sucrosephosphate-UDP glucosyltransferase, UDP-glucose-fructose-phosphate glucosyltransferase, UDP-glucose:D-fructose-6-phosphate 2-alpha-D-glucosyltransferase, uridine diphosphoglucose-fructose phosphate glucosyltransferase
KEGG pathways: Biosynthesis of secondary metabolites; Starch and sucrose metabolism
MetaCyc pathways: sucrose biosynthesis I (from photosynthesis); sucrose biosynthesis II; sucrose biosynthesis III; sucrose degradation II (sucrose synthase)
BRENDA pathways: non-pathway related

Protein in Spinacia oleracea: studied in [Mendicino 1960, Harbron 1981, Amir 1982, Doehlert 1983a, Doehlert 1983b, Doehlert 1984, Kerr 1987, Walker 1989, Huber 1990a, Huber 1991, Huber 1990b, Siegl 1990, Salvucci 1990, Klein 1993, Salvucci 1993, Sinha 1997a, Sonnewald 1993, Sinha 1997b, Pattanayak 1999, Lutfiyya 2007]; SPS1 (P31928) [Haigler 2007]
Natural substrates and products in Spinacia oleracea: UDP-alpha-D-glucose + D-fructose 6-phosphate -> UDP + sucrose 6-phosphate (catalyzes the penultimate step of sucrose synthesis) [Mendicino 1960, Harbron 1981, Amir 1982, Doehlert 1983a, Doehlert 1983b, Doehlert 1984, Kerr 1987, Walker 1989, Huber 1990a, Huber 1991, Huber 1990b, Siegl 1990, Salvucci 1990, Klein 1993, Salvucci 1993, Sinha 1997a, Sonnewald 1993, Sinha 1997b, Pattanayak 1999]; UDP-alpha-D-glucose + D-fructose 6-phosphate -> UDP + sucrose 6-phosphate (involved in regulation of carbon partitioning in leaves) [Sinha 1997b]
Substrates and products in Spinacia oleracea: UDP-alpha-D-glucose + D-fructose 6-phosphate <=> UDP + sucrose 6-phosphate [Mendicino 1960, Pattanayak 1999]; UDP-alpha-D-glucose + D-fructose 6-phosphate -> UDP + sucrose 6-phosphate (ordered mechanism, highly specific for its substrates) [Harbron 1981]; UDP-alpha-D-glucose + D-fructose 6-phosphate -> UDP + sucrose 6-phosphate [Amir 1982, Doehlert 1983a, Doehlert 1983b, Doehlert 1984, Kerr 1987, Walker 1989, Huber 1990a, Huber 1991, Huber 1990b, Siegl 1990, Salvucci 1990, Klein 1993, Salvucci 1993, Sinha 1997a, Sonnewald 1993, Sinha 1997b]
Metals and ions in Spinacia oleracea: Mg2+ (no effect) [Harbron 1981, Amir 1982]; Ca2+ (no effect) [Amir 1982]; Mn2+ (no effect) [Amir 1982]; Mg2+ [Kerr 1987]; Mg2+ (stimulates enzyme activity) [Huber 1990a, Sinha 1997a]; Mn2+ [Sinha 1997a]
Activators (+) in Spinacia oleracea: 1,5-Anhydroglucitol 6-phosphate (strong stimulation) [Amir 1982]; 1,5-Anhydroglucitol 6-phosphate [Doehlert 1983a]; glucose-6-phosphate (reduces Km of fructose-6-phosphate, suggested to be a metabolic regulator in vivo) [Doehlert 1983a]; D-fructose-1-phosphate (slight activation) [Doehlert 1983b]; D-glucose-1-phosphate (slight activation) [Doehlert 1983b]; glucose-6-phosphate [Doehlert 1983b, Siegl 1990, Sinha 1997a, Pattanayak 1999]; glucose-6-phosphate (two enzyme species differ in their degree of activation) [Kerr 1987]; fluoride [Huber 1990a]; light (active, dephosphorylated is formed in light period) [Huber 1990a, Huber 1991, Huber 1990b]; Mg2+ (stimulates enzyme activity) [Huber 1990a, Sinha 1997a]; mannose (pretreatment lowers sensitivity to phosphate inhibition) [Siegl 1990]; light [Klein 1993, Sinha 1997b]
Inhibitors (-) in Spinacia oleracea: UDP [Mendicino 1960, Harbron 1981, Doehlert 1983a, Doehlert 1983b, Sinha 1997a]; ADP [Harbron 1981, Sinha 1997a]; ATP [Harbron 1981, Sinha 1997a]; fructose-1,6-bisphosphate [Harbron 1981]; phosphate [Harbron 1981, Huber 1991, Siegl 1990, Pattanayak 1999]; UDP-glucose [Harbron 1981]; UTP [Harbron 1981]; phosphate (competitive with UDP-glucose) [Amir 1982, Sinha 1997a]; sucrose-6-phosphate [Amir 1982, Doehlert 1983a]; Tris-HCl buffer (slight inhibition) [Amir 1982]; phosphate (in absence of glucose-6-phosphate, suggested to be a metabolic regulator in vivo) [Doehlert 1983a]; diphosphate (slight inhibition) [Doehlert 1983b]; NaF (strong inhibition at 20 mM) [Doehlert 1983b]; phosphate (in absence of glucose-6-phosphate, no inhibition at pH 5.5, inhibitory at alkaline pH) [Doehlert 1983b]; phosphoenolpyruvate (slight inhibition) [Doehlert 1983b]; no inhibition with arsenate [Doehlert 1984]; phosphate (partial competitive inhibitor with respect to both substrates in presence of 5 mM glucose-6-phosphate, competes with glucose-6-phosphate for the same binding site) [Doehlert 1984]; sulfate [Doehlert 1984, Sinha 1997a]; molybdate [Huber 1990a, Huber 1991]; okadaic acid [Huber 1990a]; phosphate (suggested to be a metabolic regulator in vivo) [Huber 1990a]; vanadate [Huber 1990a]; fluoride [Huber 1991, Sinha 1997a]; preparation contains a protein kinase that can phosphorylate and therefore inactivate enzyme activity [Huber 1990b]; phosphate (maximum inhibition with 1.5-2 mol phosphate per mol tetramer, maximum velocity is not affected) [Huber 1990b]; sucrose (preincubation increases sensitivity to phosphate inhibition) [Siegl 1990]; 5-azido-UDP-glucose (nearly complete inhibition at 1 mM) [Salvucci 1990]; phosphate (E. coli expressed enzyme shows little sensitivity to phosphate inhibition, whereas tobacco expressed enzyme is highly phosphate sensitive) [Sonnewald 1993]; cycloheximide (no significant effect on Vmax, reduces extent of light activation) [Sinha 1997b]
Ki in Spinacia oleracea: 0.7 mM for UDP [Harbron 1981]; 0.8 mM for fructose-1,6-bisphosphate [Harbron 1981]; 9.4 mM for UDP-glucose [Harbron 1981]; 11 mM for phosphate [Harbron 1981]; 0.4 mM for sucrose-6-phosphate [Amir 1982]; 1.75 mM for phosphate [Amir 1982]
KM in Spinacia oleracea: 0.8 mM for D-fructose 6-phosphate [Harbron 1981]; 7.1 mM for UDP-glucose [Harbron 1981]; 1.3 mM for UDP-glucose [Amir 1982]; 1.4 mM for D-fructose 6-phosphate (in presence of 2.5 mM glucose 6-phosphate) [Doehlert 1983a]; 1.9 mM for UDP-glucose (in presence and absence of glucose 6-phosphate) [Doehlert 1983a]; 4.1 mM for D-fructose 6-phosphate (in the absence of glucose 6-phosphate) [Doehlert 1983a]; 0.7 mM for D-fructose 6-phosphate (in presence of 5 mM glucose 6-phosphate) [Doehlert 1983b]; 3.2 mM for D-fructose 6-phosphate (in the absence of glucose 6-phosphate) [Doehlert 1983b, Doehlert 1984]; 4.4 mM for UDP-glucose (after preincubation with mannose) [Siegl 1990]; 5.2 mM for D-fructose 6-phosphate (after preincubation with mannose) [Siegl 1990]; 6.7 mM for UDP-glucose (after preincubation with sucrose) [Siegl 1990]; 9.3 mM for D-fructose 6-phosphate (after preincubation with sucrose) [Siegl 1990]; 2.9 mM for UDP-glucose [Salvucci 1990]
Specific activity in Spinacia oleracea: 57 µmol/min/mg (purified enzyme) [Salvucci 1990]; 79.5 µmol/min/mg (purified enzyme) [Sonnewald 1993]
Source tissue in Spinacia oleracea: leaf [Mendicino 1960, Harbron 1981, Doehlert 1983a, Doehlert 1983b, Doehlert 1984, Kerr 1987, Walker 1989, Huber 1990a, Huber 1991, Huber 1990b, Siegl 1990, Salvucci 1990, Klein 1993, Sinha 1997a, Sonnewald 1993, Pattanayak 1999, Haigler 2007]; no activity in roots [Klein 1993]; petiole (low activity) [Klein 1993]
Subunits in Spinacia oleracea: tetramer (4 * 120000) [Walker 1989]; dimer (2 * 120000, sucrose density gradient centrifugation, SDS-PAGE) [Salvucci 1990]
Molecular weight in Spinacia oleracea: 270000-280000 Da (gel filtration) [Harbron 1981]; 460000 Da (gel filtration) [Doehlert 1983b]; 52000 Da (SDS-PAGE, minor band, degradation product) [Walker 1989]; 120000 Da (SDS-PAGE) [Walker 1989, Salvucci 1990, Sonnewald 1993]; 253000 Da (sucrose density gradient centrifugation) [Salvucci 1990]; 413000 Da (gel filtration of crude leaf extracts) [Salvucci 1990]; 117000 Da (calculated from DNA sequence) [Klein 1993]; 117600 Da (calculated from DNA sequence) [Sonnewald 1993]; 240000 Da (native PAGE) [Sonnewald 1993]; 480000 Da (gel filtration) [Sonnewald 1993]
pH optimum in Spinacia oleracea: 6.9 [Harbron 1981]; 6.5-7.5 (broad optimum) [Amir 1982]; 7.5 (broad optimum) [Doehlert 1983b]; 7-7.5 [Huber 1990a]
pH range in Spinacia oleracea: 6-8 [Harbron 1981]; 5.5-9 [Doehlert 1983b]
Thermal stability in Spinacia oleracea: 25 °C (inactivates highly activated enzyme) [Huber 1991]
Stability in Spinacia oleracea: sensitive to freezing and thawing [Harbron 1981]; 2-mercaptoethanol and phenol absorbing agents stabilize activity [Amir 1982]; 20% ethylene glycol and 0.2 M KCl stabilize activity [Doehlert 1983a, Doehlert 1983b]; KF prevents inactivation at room temperature [Huber 1991]
Storage in Spinacia oleracea: 4°C, stable for at least 1 week [Harbron 1981]; 0°C, 4 weeks, 50% loss of activity [Amir 1982]; liquid nitrogen, stable for at least 11 months [Amir 1982]; -80°C, purified enzyme stable for at least 4 months [Salvucci 1990]
Cloning in Spinacia oleracea: expression of a 26000 Da fragment in Escherichia coli [Salvucci 1993]; expression in Escherichia coli and tobacco, active enzyme [Sonnewald 1993]; transgenic cotton over-producing spinach sucrose phosphate synthase shows enhanced leaf sucrose synthesis and improved fiber quality under controlled environmental conditions [Haigler 2007]
Purification in Spinacia oleracea: partial [Mendicino 1960, Harbron 1981, Amir 1982, Doehlert 1983a, Doehlert 1983b, Huber 1990b, Siegl 1990]; in presence of 2-mercaptoethanol and a phenol absorbing agent under N2 [Amir 1982]; gel filtration is carried out in presence of 20% ethylene glycol and 0.2 M KCl to stabilize activity [Doehlert 1983a, Doehlert 1983b]; two forms of the enzyme identified [Kerr 1987]; enzyme becomes extremely unstable during the course of purification [Salvucci 1990]
Names used in Spinacia oleracea: two forms of enzyme identified, that differ in regulatory properties and stability [Kerr 1987]; SPS [Lutfiyya 2007, Haigler 2007]

Protein in Triticum aestivum: wheat [Mendicino 1960]; studied in [Salerno 1976, Salerno 1977, Salerno 1978a, Salerno 1978b, Pattanayak 1999, Trevanion 2004, Lutfiyya 2007, Sharma 2010]
Natural substrates and products in Triticum aestivum: UDP-alpha-D-glucose + D-fructose 6-phosphate -> UDP + sucrose 6-phosphate (catalyzes the penultimate step of sucrose synthesis) [Mendicino 1960, Salerno 1976, Salerno 1977, Salerno 1978a, Salerno 1978b, Pattanayak 1999]; UDP-alpha-D-glucose + D-fructose 6-phosphate -> UDP + sucrose 6-phosphate (key enzyme of sucrose synthesis) [Trevanion 2004]; UDP-alpha-D-glucose + D-fructose 6-phosphate -> UDP + sucrose 6-phosphate [Sharma 2010]
Substrates and products in Triticum aestivum: fructose or fructose 1-phosphate are not accepted as substrates [Mendicino 1960]; UDP-alpha-D-glucose + D-fructose 6-phosphate <=> UDP + sucrose 6-phosphate (product: equilibrium lies far on the product side) [Mendicino 1960]; UDP-alpha-D-glucose + D-fructose 6-phosphate -> UDP + sucrose 6-phosphate [Salerno 1976, Salerno 1978a, Salerno 1978b, Trevanion 2004]; UDP-alpha-D-glucose + D-fructose 6-phosphate -> UDP + sucrose 6-phosphate (ordered mechanism with UDP-glucose as first substrate bound and UDP as last product released) [Salerno 1977]; UDP-alpha-D-glucose + D-fructose 6-phosphate <=> UDP + sucrose 6-phosphate [Pattanayak 1999]; development of homoeologue-specific assays, overview [Sharma 2010]
Metals and ions in Triticum aestivum: Mg2+ (reverses UDP inhibition) [Salerno 1976]; Mn2+ (reverses UDP inhibition) [Salerno 1976]; Mg2+ [Salerno 1978a]; Mg2+ (reverses inhibition with citrate, phosphate and nucloside triphosphates) [Salerno 1978b]; Mn2+ (stimulates enzyme activity) [Salerno 1978b]
Activators (+) in Triticum aestivum: Mg2+ (reverses UDP inhibition) [Salerno 1976]; Mn2+ (reverses UDP inhibition) [Salerno 1976]; Mg2+ (stimulates enzyme activity) [Salerno 1978a, Salerno 1978b]; Mn2+ (stimulates enzyme activity) [Salerno 1978b]; D-Glucose-6-phosphate (the enzyme is activated in light, with an increased affinity for its substrates and the activator glucose-6-phosphate, reduces sensitivity to inhibition by phosphate, but no change in maximal catalytic activity) [Trevanion 2004]
Inhibitors (-) in Triticum aestivum: D-fructose 6-phosphate (inhibitory at high concentrations) [Mendicino 1960]; UDP (competitive with UDP-glucose) [Mendicino 1960, Salerno 1977, Salerno 1978b]; UDP (competitive with UDP-glucose; reversible by addition of 5 mM Mn2+ or 10 mM Mg2+) [Salerno 1976]; phosphate (competitive with UDP-glucose) [Salerno 1977]; no inhibition with sucrose phosphate [Salerno 1978a]; sucrose (non-competitive with respect to fructose-6-phosphate) [Salerno 1978a]; ADP (slight inhibition) [Salerno 1978b]; ATP [Salerno 1978b]; citrate (activity can by restored with Mg2+) [Salerno 1978b]; CTP [Salerno 1978b]; delta-gluconolactone [Salerno 1978b]; EDTA [Salerno 1978b]; GTP [Salerno 1978b]; Maleate [Salerno 1978b]; p-chloromercuribenzoate (activity can be restored by addition of DTT or 2-mercaptoethanol) [Salerno 1978b]; phosphate (activity can by restored with Mg2+) [Salerno 1978b]; UTP [Salerno 1978b]; phosphate [Pattanayak 1999]; mechanisms involved in short-term feedback inhibition of sucrose synthesis by sucrose are lacking in wheat [Trevanion 2004]
Ki in Triticum aestivum: 3.6 mM for UDP [Mendicino 1960]; 50 mM for sucrose [Salerno 1978a]
KM in Triticum aestivum: 3 mM for D-fructose 6-phosphate [Mendicino 1960]; 7.4 mM for UDP-glucose [Mendicino 1960]
Specific activity in Triticum aestivum: 1.1 µmol/min/mg (purified enzyme) [Mendicino 1960]; 0.68 µmol/min/mg (purified enzyme) [Salerno 1978b]
Function in Triticum aestivum: evolution (a comparison of the sequences of the wheat SPSII orthologues present in the diploid progenitors Triticum monococcum, Triticum urartu, Triticum speltoides, Aegilops tauschii, and Triticum speltoides, as well as in the more distantly related species Hordeum vulgare, Oryza sativa, Sorghum and purple false brome, Brachypodium distachyon, demonstrates that intronic sequence is less well conserved than exonic. Comparative sequence and phylogenetic analysis of SPSII gene shows that false purple brome is more similar to Triticeae than to Oryza sativa) [Sharma 2010]; metabolism (sucrose phosphate synthase is an important component of the plant sucrose biosynthesis pathway) [Sharma 2010]; gene expression analysis of sucrose biosynthesis genes during wheat plant ontogeny, overview [Sharma 2010]
Source tissue in Triticum aestivum: germ [Mendicino 1960, Salerno 1976, Salerno 1977, Salerno 1978a, Salerno 1978b, Pattanayak 1999]; leaf [Trevanion 2004]
Molecular weight in Triticum aestivum: 380000-390000 Da (gel filtration, glycerol density gradient centrifugation) [Salerno 1978b]
pH optimum in Triticum aestivum: 6.5 [Salerno 1976, Salerno 1978b]
pH range in Triticum aestivum: 5-8 [Salerno 1976]
Thermal stability in Triticum aestivum: 37 °C (stable for at least 20 min) [Mendicino 1960]
Storage in Triticum aestivum: -10°C, 2 months, 10% loss of activity [Mendicino 1960]; -20°C, 1 month, no loss of activity, 1 year, 50-60% loss of activity [Salerno 1978b]; 0-4°C, stable in presence of 20% glycerol or 5 mM fructose-6-phosphate [Salerno 1978b]
Cloning in Triticum aestivum: genetic structure of SPSII genes, sequence comparisons and genetic mapping, phylogenetic tree, expression analysis of the SPSII family, overview [Sharma 2010]
Purification in Triticum aestivum: partial [Mendicino 1960]; complete separation from sucrose synthetase [Salerno 1978b]
Names used in Triticum aestivum: SPS [Trevanion 2004, Lutfiyya 2007, Sharma 2010]; SPSII [Sharma 2010]

Protein in Arabidopsis thaliana: studied in [Strand 2000, Lutfiyya 2007, Park 2008]; gene SPS [Park 2009]; SPS4 (F4JLK2), SPS3 (Q8RY24), SPS1 (Q94BT0), SPS2 (Q9FY54) (SPS4 (F4JLK2): isozyme SPSC; gene spsc or sps4; SPS3 (Q8RY24): isozyme SPSB; gene spscb or sps3; SPS1 (Q94BT0): isozyme SPSA1; gene spsa1 or sps1; SPS2 (Q9FY54): isozyme SPSA2; gene spsa2 or sps2) [Volkert 2015]; SPS1 (Q94BT0) (isozyme SPSA1; gene AtSPS5b or sps1) [Maloney 2015]; SPS1 (Q94BT0) (gene sps2; SPS1 (Q94BT0): gene SPS1; gene SPS1) [Lin 2014]; SPS1 (Q94BT0) (SPS1 (Q94BT0): SPP3 or SPSB; SPS1 (Q94BT0): SPS1 or SPSA1; SPS1 (Q94BT0): SPS2 or SPSA2; SPS1 (Q94BT0): SPS4 or SPSC) [Bahaji 2015]
Natural substrates and products in Arabidopsis thaliana: UDP-alpha-D-glucose + D-fructose 6-phosphate -> UDP + sucrose 6-phosphate (catalyzes the penultimate step of sucrose synthesis) [Strand 2000]; UDP-glucose + D-fructose 6-phosphate -> UDP + sucrose 6F-phosphate [Park 2009, Volkert 2015, Maloney 2015]; UDP-glucose + D-fructose 6-phosphate <=> UDP + sucrose 6F-phosphate [Lin 2014]
Substrates and products in Arabidopsis thaliana: UDP-alpha-D-glucose + D-fructose 6-phosphate -> UDP + sucrose 6-phosphate [Strand 2000]
Specific activity in Arabidopsis thaliana: 0.5 µmol/min/mg (purified recombinant enzyme, pH 7.5, temperature not specified in the publication) [Volkert 2015]; 0.56 µmol/min/mg (purified recombinant enzyme, pH 7.5, temperature not specified in the publication) [Volkert 2015]; 1.19 µmol/min/mg (purified recombinant enzyme, pH 7.5, temperature not specified in the publication) [Volkert 2015]; 2.19 µmol/min/mg (purified recombinant enzyme, pH 7.5, temperature not specified in the publication) [Volkert 2015]
Function in Arabidopsis thaliana: malfunction (an spsa1 knock-out mutant shows a 44% decrease in leaf enzyme activity compared to the wild-type and a slight increase in leaf starch content at the end of the light period as well as at the end of the dark period. An spsa1/spsc double mutant is strongly impaired in growth and accumulated high levels of starch. This increase in starch is probably not due to an increased partitioning of carbon into starch, but is rather caused by an impaired starch mobilization during the night. Sucrose export from excised petioles harvested from spsa1/spsc double mutant plants is significantly reduced under illumination as well as during the dark period. Loss of the two major SPS isoforms in leaves limits Suc synthesis without grossly changingcarbon partitioning in favour of starch during the light period but limits starch degradation during the dark period) [Volkert 2015]; malfunction (the spsc null mutant displays reduced sucrose contents towards the end of the photoperiod and a concomitant 25% reduction in enzyme activity. In contrast, an spsa1/spsc double mutant is strongly impaired in growth and accumulated high levels of starch. This increase in starch is probably not due to an increased partitioning of carbon into starch, but is rather caused by an impaired starch mobilization during the night. Sucrose export from excised petioles harvested from spsa1/spsc double mutant plants is significantly reduced under illumination as well as during the dark period. Loss of the two major SPS isoforms in leaves limits Suc synthesis without grossly changing carbon partitioning in favour of starch during the light period but limits starch degradation during the dark period) [Volkert 2015]; metabolism (sucrose-phosphate synthase catalyses one of the rate-limiting steps in the synthesis of sucrose in plants) [Volkert 2015]; sucrose phosphate synthase contains a putative C-terminal sucrose phosphate phosphatase-like domain that may facilitates the binding of sucrose phosphate phosphatase, EC 3.1.3.24, interaction analysis in transgenic plants and yeast two-hybrid system, overview [Maloney 2015]; malfunction (mutation of AtSWEET9 or nectary-expressed sucrose phosphate synthase genes leads to the loss of nectar secretion) [Lin 2014]; metabolism (sucrose phosphate synthase is a key enzyme for sucrose biosynthesis) [Lin 2014]; physiological function (the enzyme is highly expressed in nectaries and that their expression is also essential for nectar secretion. Sucrose is synthesized in the nectary parenchyma by the enzyme and subsequently secreted into the extracellular space via SWEET9,a nectary-specific sugar transporter.In the the extracellular, sucrose is hydrolysed by an apoplasmic invertase to produce a mixture of sucrose, glucose and fructose. SWEET9 is essential for nectar production and can function as an efflux transporter) [Lin 2014]
Function in Arabidopsis thaliana: physiological function (the enzyme is highly expressed in nectaries, the expression is essential for nectar secretion. Sucrose is synthesized in the nectary parenchyma by the enzyme and subsequently secreted into the extracellular space via SWEET9, a nectary-specific sugar transporter. In the extracellular, sucrose is hydrolysed by an apoplasmic invertase to produce a mixture of sucrose, glucose and fructose. SWEET9 is essential for nectar production and can function as an efflux transporter) [Lin 2014]; physiological function (the enzyme is essential for plant viability, the four SPS isozymes function in processes that are important for plant growth and nonstructural carbohydrate metabolism) [Bahaji 2015]
Localisation in Arabidopsis thaliana: cytosol [Bahaji 2015]
Source tissue in Arabidopsis thaliana: leaf [Park 2009, Bahaji 2015]; anther [Volkert 2015]; flower bud [Volkert 2015]; leaf (determination of sucrose efflux from source leaves) [Volkert 2015]; leaf (young and mature, determination of sucrose efflux from source leaves) [Volkert 2015]; leaf (young and mature, isozyme AtSPSA1 is one of the major isoforms expressed in leaves. Determination of sucrose efflux from source leaves. AtSPSC constitutive expression is about 75% lower than that of AtSPSA1) [Volkert 2015]; leaf (young and mature, isozyme AtSPSC is one of the major isoforms expressed in leaves. Determination of sucrose efflux from source leaves. AtSPSC expression is about 75% lower than that of AtSPSA1) [Volkert 2015]; AtSPSA1 is most abundant in all tissues tested [Volkert 2015]; isozyme AtSPSB shows by far the lowest expression of all isozymes in all organs analysed [Volkert 2015]; no expression in stigma [Volkert 2015]; petal [Volkert 2015]; root [Volkert 2015]; seed [Volkert 2015]; silique [Volkert 2015, Bahaji 2015]; silique (expression only in the vascular system of the siliques, including the funiculi) [Volkert 2015]; stigma [Volkert 2015]; flower [Lin 2014, Bahaji 2015]; nectary (high expression level of genes SPS1F and SPS2F in maturing nectaries) [Lin 2014]; nectary parenchyma [Lin 2014]
Variants in Arabidopsis thaliana: construction of multiple knockout mutants of the four Arabidopsis sucrose phosphate synthase isozymes SPSA1, SPSA2, SPSB, and SPSC (T-DNA insertion mutants spsa1 (SALK 119162), spsa2 (SALK 064922), spsb (GABI 368F01) and spsc (SAIL 31 H05) and mutants spsa1/spsa2, spsa1/spsb, spsa1/spsc, spsa2/spsb, spsa2/spsc, spsb/spsc, spsa1/spsb/spsc, spsa1/spsa2/spsb, spsa1/spsa2/spsc, spsa2/spsb/spsc, and spsa1/spsa2/spsb/spsc). Despite their reduced SPS activity, mutants spsa1/spsa2, spsa1/spsb, spsa2/spsb, spsa2/spsc, spsb/spsc, spsa1/spsa2/spsb and spsa2/spsb/spsc display wild-type vegetative and reproductive morphology, and show wild-type photosynthetic capacity and respiration, phenotypes overview. Growth of rosettes, flowers and siliques of the spsa1/spsc and spsa1/spsa2/spsc mutants is reduced compared with wild-type plants. The plants display a high dark respiration phenotype. Mutant spsa1/spsb/spsc and spsa1/spsa2/spsb/spsc seeds poorly germinate and produce aberrant and sterile plants. Leaves of all viable sps mutants, except spsa1/spsc and spsa1/spsa2/spsc, accumulate wild-type levels of nonstructural carbohydrates. Mutant spsa1/spsc leaves possess high levels of metabolic intermediates and activities of enzymes of the glycolytic and tricarboxylic acid cycle pathways, and accumulate high levels of metabolic intermediates of the nocturnal starch-to-sucrose conversion process, even under continuous light conditions [Bahaji 2015]
pH optimum in Arabidopsis thaliana: 7.5 (assay at) [Volkert 2015, Bahaji 2015]
Cloning in Arabidopsis thaliana: antisence transformants with reduced activity were produced [Strand 2000]; Nicotiana tabacum cv. Xanthi plants are transformed with an arabidopsis SPS gene under the regulation of the ubiquitously expressed tandem repeat of the 35S cauliflower mosaic virus promoter. All transformed plants have significantly increased stem height, which is ascribed to internode elongation, and greater stem diameters, longer fibers and increased total dry biomass relative to the control plants. Difference in the chemical composition of either the storage or structural carbohydrates of the wild-type and SPS transgenic lines are only minor [Park 2008]; expression in Populus alba x Populus grandidentata causing an altered phenotype compared to the wild-type trees with altered timing of bud flush and leaf senescence. Tree height and stem diameter are similar to the wild-type, but differences in the length of xylem fibres occur. Elevated concentrations of intracellular sucrose in both leaf and stem tissue of the transgenic trees are associated with a prolonged onset of senescence and an advancement in bud flush in the following spring, phenotypes, overview [Park 2009]; gene sps1 or spsa1, recombinant expression in Saccharomyces cerevisiae strain CY1905, promoter-reporter gene analyses and quantitative real-time reverse transcription-PCR studies, isozyme expression patterns [Volkert 2015]; gene sps2 or spsa2, recombinant expression in Saccharomyces cerevisiae strain CY1905, promoter-reporter gene analyses and quantitative real-time reverse transcription-PCR studies, isozyme expression patterns [Volkert 2015]; gene sps3 or spsb, recombinant expression in Saccharomyces cerevisiae strain CY1905, promoter-reporter gene analyses and quantitative real-time reverse transcription-PCR studies, isozyme expression patterns [Volkert 2015]; gene AtSPS5b, cloned with forward primer SPSa3 and reverse primer SPSb3, transfection via Agrobacterium tumefaciens strain EHA105 into Arabidopsis thaliana seedligs, transient recombinant expression of YFP-tagged enzyme in Nicotiana tabacum leaves and coexpression of sucrose phosphate phosphatase, recombinant expression in Saccharomyces cerevisiae strain MaV203 in a two-hybrid system with sucrose phosphate phosphatase, SPP, EC 3.1.3.24, AtSPP-AtSPS fusion is trabsfectde via Agrobacterium tumefaciens strain EHA105 [Maloney 2015]
Purification in Arabidopsis thaliana: recombinant isozyme from Saccharomyces cerevisiae strain CY1905 by ammonium sulfate fractionation and two different steps of anion exchange chromatography [Volkert 2015]
Application in Arabidopsis thaliana: expression of the Arabidosis thaliana SPS gene in Populus alba x Populus grandidentata as model system for tree biology with substantial industrial relevance in the context of short rotation forestry and a target bioenergy crop [Park 2009]
Names used in Arabidopsis thaliana: SPS [Lutfiyya 2007, Park 2009, Volkert 2015, Maloney 2015, Lin 2014, Bahaji 2015]; At5g20280 [Park 2008]; AtSPS [Park 2008]; sucrose phosphate synthase [Park 2009]

References:
[Mendicino 1960] Mendicino, J. Sucrose phosphate synthesis in wheat germ and green leaves (1960), J. Biol. Chem., 235, 3347-3352.
[Salerno 1976] Salerno, G.L.; Pontis, H.G. Studies on sucrose phosphate synthetase: reversal of UDP inhibition by divalent ions (1976), FEBS Lett., 64, 415-418.
[Salerno 1977] Salerno, G.L.; Pontis, H.G. Studies of the sucrose phosphate synthetase kinetic mechanism (1977), Arch. Biochem. Biophys., 180, 298-302.
[Salerno 1978a] Salerno, G.L.; Pontis, H.G. Studies on sucrose phosphate synthetase. The inhibitory action of sucrose (1978), FEBS Lett., 86, 263-267.
[Salerno 1978b] Salerno, G.L.; Pontis, H.G. Sucrose phosphate synthetase, separation from sucrose synthetase and a study of its properties (1978), Planta, 142, 41-48.
[Harbron 1981] Harbron, S.; Foyer, C.; Walker, D. The purification and properties of sucrose-phosphate synthetase from spinach leaves: the involvement of this enzyme and fructose bisphosphatase in the regulation of sucrose biosynthesis (1981), Arch. Biochem. Biophys., 212, 237-246.
[Amir 1982] Amir, J.; Preiss, J. Kinetic characterization of spinach leaf sucrose phosphate (1982), Plant Physiol., 69, 1027-1030.
[Doehlert 1983a] Doehlert, D.C.; Huber, S.C. Spinach leaf sucrose phosphate snthase. Activation by glucose 6-phosphate and interaction with inorganic phosphate (1983), FEBS Lett., 153, 293-297.
[Doehlert 1983b] Doehlert, D.C.; Huber, S.C. Regulation of spinach leaf sucrose phosphate synthase by glucose-6-phosphate, inorganic phosphate and pH (1983), Plant Physiol., 73, 989-994.
[Doehlert 1984] Doehlert, D.C.; Huber, S.C. Phosphate inhibition of spinach leaf sucrose phosphate synthase is affected by glucose-6-phosphate and phosphoglucoisomerase (1984), Plant Physiol., 76, 250-253.
[Kerr 1987] Kerr, P.S.; Kalt-Torres, W.; Huber, S.C. Resolution of two forms of sucrose-phosphate synthase from maize, soybean and spinach leafs (1987), Planta, 170, 515-519.
[Walker 1989] Walker, J.L.; Huber, S.C. Purification and preliminary characterization of sucrose-phosphate synthase using monoclonal antibodies (1989), Plant Physiol., 89, 518-524.
[Huber 1990a] Huber, S.C.; Huber, J.L. Activation of sucrose-phosphate synthase from darkened spinach leaves by an endogenous protein phosphatase (1990), Arch. Biochem. Biophys., 282, 421-426.
[Huber 1991] Huber, J.L.; Hite, D.R.C.; Outlaw, W.H.; Huber, S.C. Inactivation of highly activated spinach leaf sucrose-phosphate synthase by dephosphorylation (1991), Plant Physiol., 95, 291-297.
[Huber 1990b] Huber, S.C.; Huber, J.L. In vitro phosphorylation and inactivation of spinach leaf sucrose-phosphate synthase by an endogenous protein kinase (1990), Biochim. Biophys. Acta, 1091, 393-400.
[Siegl 1990] Siegl, G.; Stitt, M. Partial purification of two forms of spinach leaf sucrose-phosphate synthase which differ in their kinetic properties (1990), Plant Sci., 66, 205-210.
[Salvucci 1990] Salvucci, M.E.; Drake, R.R.; Haley, B.E. Purification and photoaffinity labeling of sucrose phosphate synthase from spinach leaves (1990), Arch. Biochem. Biophys., 281, 212-218.
[Klein 1993] Klein, R.R.; Crafts-Brander, S.J.; Salvucci, M.E. Cloning and developmental expression of the sucrose-phosphate-synthase gene from spinach (1993), Planta, 190, 498-510.
[Salvucci 1993] Salvucci, M.E.; Klein, R.R. Identification of the uridine-binding domain of sucrose-phosphate synthase. Expression of a region of the protein that photoaffinity labels with 5-azidouridine diphosphate-glucose (1993), Plant Physiol., 102, 529-536.
[Sinha 1997a] Sinha, A.K.; Pathre, U.; Sane, P.V. Purification and characterization of sucrose-phosphate synthase from Prosopis juliflora (1997), Phytochemistry, 46, 441-447.
[Sonnewald 1993] Sonnewald, U.; Quick, W.P.; MacRae, E.; Krause, K.P.; Stitt, M. Purification, cloning and expression of spinach leaf sucrose-phosphate synthase in Escherichia coli (1993), Planta, 189, 174-181.
[Sinha 1997b] Sinha, A.K.; Shirke, P.A.; Pathre, U.; Sane, P.V. Sucrose-phosphate synthase in tree species: light/dark regulation involves a component of protein turnover in Prosopis juliflora (SW DC) (1997), Biochem. Mol. Biol. Int., 43, 421-431.
[Pattanayak 1999] Pattanayak, D. Higher plant sucrose-phosphate synthase: structure, function and regulation (1999), Indian J. Exp. Biol., 37, 523-529.
[Strand 2000] Strand, A.; Zrenner, R.; Trevanion, S.; Stitt, M.; Gustafsson, P.; Gardestrom, P. Decreased expression of two key enzymes in the sucrose biosynthesis pathway, cytosolic fructose-1,6-bisphosphatase and sucrose phosphate synthase, has remarkably different consequences for photosynthetic carbon metabolism in transgenic Arabidopsis thaliana (2000), Plant J., 23, 759-770.
[Trevanion 2004] Trevanion, S.J.; Castleden, C.K.; Foyer, C.H.; Furbank, R.T.; Quick, W.P.; Lunn, J.E. Regulation of sucrose-phosphate synthase in wheat (Triticum aestivum) leaves (2004), Funct. Plant Biol., 31, 685-695.
[Lutfiyya 2007] Lutfiyya, L.L.; Xu, N.; D’Ordine, R.L.; Morrell, J.A.; Miller, P.W.; Duff, S.M.G. Phylogenetic and expression analysis of sucrose phosphate synthase isozymes in plants (2007), J. Plant Physiol., 164, 923-933.
[Haigler 2007] Haigler, C.H.; Singh, B.; Zhang, D.; Hwang, S.; Wu, C.; Cai, W.X.; Hozain, M.; Kang, W.; Kiedaisch, B.; Strauss, R.E.; Hequet, E.F.; Wyatt, B.G.; Jividen, G.M.; Holaday, A.S. Transgenic cotton over-producing spinach sucrose phosphate synthase showed enhanced leaf sucrose synthesis and improved fiber quality under controlled environmental conditions (2007), Plant Mol. Biol., 63, 815-832.
[Park 2008] Park, J.Y.; Canam, T.; Kang, K.Y.; Ellis, D.D.; Mansfield, S.D. Over-expression of an arabidopsis family A sucrose phosphate synthase (SPS) gene alters plant growth and fibre development (2008), Transgenic Res., 17, 181-192.
[Park 2009] Park, J.Y.; Canam, T.; Kang, K.Y.; Unda, F.; Mansfield, S.D. Sucrose phosphate synthase expression influences poplar phenology (2009), Tree Physiol., 29, 937-946.
[Sharma 2010] Sharma, S.; Sreenivasulu, N.; Harshavardhan, V.T.; Seiler, C.; Sharma, S.; Khalil, Z.N.; Akhunov, E.; Sehgal, S.K.; Roeder, M.S. Delineating the structural, functional and evolutionary relationships of sucrose phosphate synthase gene family II in wheat and related grasses (2010), BMC Plant Biol., 10, 134.
[Volkert 2015] Volkert, K.; Debast, S.; Voll, L.; Voll, H.; Schiessl, I.; Hofmann, J.; Schneider, S.; Boernke, F. Loss of the two major leaf isoforms of sucrose-phosphate synthase in Arabidopsis thaliana limits sucrose synthesis and nocturnal starch degradation but does not alter carbon partitioning during photosynthesis (2015), J. Exp. Bot., 65, 5217-5229.
[Maloney 2015] Maloney, V.J.; Park, J.Y.; Unda, F.; Mansfield, S.D. Sucrose phosphate synthase and sucrose phosphate phosphatase interact in planta and promote plant growth and biomass accumulation (2015), J. Exp. Bot., 66, 4383-4394.
[Lin 2014] Lin, I.W.; Sosso, D.; Chen, L.Q.; Gase, K.; Kim, S.G.; Kessler, D.; Klinkenberg, P.M.; Gorder, M.K.; Hou, B.H.; Qu, X.Q.; Carter, C.J.; Baldwin, I.T.; Frommer, W.B. Nectar secretion requires sucrose phosphate synthases and the sugar transporter SWEET9 (2014), Nature, 508, 546-549.
[Bahaji 2015] Bahaji, A.; Baroja-Fernandez, E.; Ricarte-Bermejo, A.; Sanchez-Lopez, A.M.; Munoz, F.J.; Romero, J.M.; Ruiz, M.T.; Baslam, M.; Almagro, G.; Sesma, M.T.; Pozueta-Romero, J. Characterization of multiple SPS knockout mutants reveals redundant functions of the four Arabidopsis sucrose phosphate synthase isoforms in plant viability, and strongly indicates that enhanced respiration and accelerated starch turnover can alleviate the blockage of sucrose biosynthesis (2015), Plant Sci., 238, 135-147.